TRAF3
Organism: Homo sapiens
Identifier: Q13114
Protein name: TNF receptor-associated factor 3

Regulation collected from pathway and interaction resources:
CD40 (Tumor necrosis factor receptor superfamily member 5) activates (majority of sources) or inhibits TRAF3 [BioGRID, Cui2007, HINT, HPRD, InnateDB, Lit-BM-17, SIGNOR, SPIKE, Wang; PMID 10984535, 10318845, 10352240, 12637493, 14517219, 17332487, 24260396, 24810049, 7527023, 7530216, 7533327, 7859281, 9133417, 9384571, 9718306, 9990007, 16260598, 9168896, 10428814, 11562359, 12220533, 17878343, 19667091, 20614026, 21041727, 27716849, 18635759, 15485859, 17145710]
MAP3K14 (Mitogen-activated protein kinase kinase kinase 14) acts on TRAF3 [CancerCellMap, HINT, HPRD, HuRI, InnateDB, IntAct, Lit-BM-17, NetPath, PhosphoPoint, SPIKE; PMID 15084608, 11278268, 14743216, 15208311, 18997792, 18997794, 30833792, 32707033, 33961781, 32296183, 20348096, 23543740, 25246529, 9275204, 17145710]
MAVS (Mitochondrial antiviral-signaling protein) inhibits (majority of sources) or activates TRAF3 [BioGRID, HINT, InnateDB, KEGG, KEGG-MEDICUS, Macrophage, Wang; PMID 22901541, 34610835, 16858409, 18207245, 18818105, 19193783, 19546225, 19893624, 20080758, 22792062, 22844514, 33110251, 21200404, 16306936, 17020950]
TICAM1 (TIR domain-containing adapter molecule 1) activates TRAF3 [BioGRID, HPRD, InnateDB, KEGG, KEGG-MEDICUS, Wang; PMID 24577058, 16306936, 16306937, 17991829, 17327220, 18450748, 20418377]
RIGI (Antiviral innate immune response receptor RIG-I) inhibits TRAF3 [InnateDB, Macrophage; PMID 21844353, 16306936, 16858409, 17020950]
TNFRSF13C (Tumor necrosis factor receptor superfamily member 13C) inhibits TRAF3 [BioGRID, ELM, HINT, HPRD, InnateDB, Lit-BM-17, SIGNOR; PMID 12471121, 21041452, 15585864, 20889926]
IFIH1 (Interferon-induced helicase C domain-containing protein 1) inhibits TRAF3 [Macrophage; PMID 16306936, 16858409, 17020950]
RIPK2 (Receptor-interacting serine/threonine-protein kinase 2) activates TRAF3 [HINT, InnateDB, IntAct, KEGG, Lit-BM-17; PMID 20389019, 23333941, 32707033]
CSNK1E (Casein kinase I isoform epsilon) activates TRAF3 [ELM, PhosphoSite, SIGNOR; PMID 26928339, 32779804]
NFKB2 (Nuclear factor NF-kappa-B p100 subunit) activates TRAF3 [SPIKE, Wang; PMID 14743216, 17145710]
RIPK1 (Receptor-interacting serine/threonine-protein kinase 1) acts on TRAF3 [HINT, HPRD, HuRI, IntAct, Lit-BM-17, PhosphoPoint, SPIKE; PMID 8612133, 32296183]
BIRC6+RPS27A complex activates TRAF3 [SIGNOR; PMID 34199813]
BIRC6+UBA52 complex activates TRAF3 [SIGNOR; PMID 34199813]
BIRC6+UBB complex activates TRAF3 [SIGNOR; PMID 34199813]
BIRC6+UBC complex activates TRAF3 [SIGNOR; PMID 34199813]
CD40LG (CD40 ligand) inhibits TRAF3 [CellTalkDB, Fantom5, STRING, Wang, iTALK; PMID 16429118]
DHX58 (ATP-dependent RNA helicase DHX58) inhibits TRAF3 [Macrophage; PMID 17020950]
MAP2K1 (Dual specificity mitogen-activated protein kinase kinase 1) acts on TRAF3 [HPRD, PhosphoPoint; PMID 8626767]
MYD88 (Myeloid differentiation primary response protein MyD88) activates TRAF3 [SIGNOR; PMID 16306937]
NEDD4L (E3 ubiquitin-protein ligase NEDD4-like) activates TRAF3 [SIGNOR; PMID 33608556]
OTUB1 (Ubiquitin thioesterase OTUB1) inhibits TRAF3 [SPIKE; PMID 19996094]
OTUB2 (Ubiquitin thioesterase OTUB2) inhibits TRAF3 [SPIKE; PMID 19996094]
OTUD5 (OTU domain-containing protein 5) inhibits TRAF3 [HPRD, InnateDB, KEGG, SIGNOR, SPIKE, Wang; PMID 17991829]
PTPN6 (Tyrosine-protein phosphatase non-receptor type 6) inhibits TRAF3 [SIGNOR; PMID 32779804]
RPS27A+UBE2A complex activates TRAF3 [SIGNOR; PMID 34199813]
RPS27A+UBE2B complex activates TRAF3 [SIGNOR; PMID 34199813]
RPS27A+UBE2C complex activates TRAF3 [SIGNOR; PMID 34199813]
RPS27A+UBE2D1 complex activates TRAF3 [SIGNOR; PMID 34199813]
RPS27A+UBE2D2 complex activates TRAF3 [SIGNOR; PMID 34199813]
RPS27A+UBE2D3 complex activates TRAF3 [SIGNOR; PMID 34199813]
RPS27A+UBE2D4 complex activates TRAF3 [SIGNOR; PMID 34199813]
RPS27A+UBE2E1 complex activates TRAF3 [SIGNOR; PMID 34199813]
RPS27A+UBE2E2 complex activates TRAF3 [SIGNOR; PMID 34199813]
RPS27A+UBE2E3 complex activates TRAF3 [SIGNOR; PMID 34199813]
RPS27A+UBE2G1 complex activates TRAF3 [SIGNOR; PMID 34199813]
RPS27A+UBE2G2 complex activates TRAF3 [SIGNOR; PMID 34199813]
RPS27A+UBE2H complex activates TRAF3 [SIGNOR; PMID 34199813]
RPS27A+UBE2I complex activates TRAF3 [SIGNOR; PMID 34199813]
RPS27A+UBE2J1 complex activates TRAF3 [SIGNOR; PMID 34199813]
RPS27A+UBE2J2 complex activates TRAF3 [SIGNOR; PMID 34199813]
RPS27A+UBE2K complex activates TRAF3 [SIGNOR; PMID 34199813]
RPS27A+UBE2L3 complex activates TRAF3 [SIGNOR; PMID 34199813]
RPS27A+UBE2L5 complex activates TRAF3 [SIGNOR; PMID 34199813]
RPS27A+UBE2L6 complex activates TRAF3 [SIGNOR; PMID 34199813]
RPS27A+UBE2M complex activates TRAF3 [SIGNOR; PMID 34199813]
RPS27A+UBE2N complex activates TRAF3 [SIGNOR; PMID 34199813]
RPS27A+UBE2NL complex activates TRAF3 [SIGNOR; PMID 34199813]
RPS27A+UBE2Q1 complex activates TRAF3 [SIGNOR; PMID 34199813]
RPS27A+UBE2Q2 complex activates TRAF3 [SIGNOR; PMID 34199813]
RPS27A+UBE2R2 complex activates TRAF3 [SIGNOR; PMID 34199813]
RPS27A+UBE2S complex activates TRAF3 [SIGNOR; PMID 34199813]
RPS27A+UBE2T complex activates TRAF3 [SIGNOR; PMID 34199813]
RPS27A+UBE2U complex activates TRAF3 [SIGNOR; PMID 34199813]
RPS27A+UBE2V1 complex activates TRAF3 [SIGNOR; PMID 34199813]
RPS27A+UBE2V2 complex activates TRAF3 [SIGNOR; PMID 34199813]
RPS27A+UBE2W complex activates TRAF3 [SIGNOR; PMID 34199813]
RPS27A+UBE2Z complex activates TRAF3 [SIGNOR; PMID 34199813]
SRC (Proto-oncogene tyrosine-protein kinase Src) acts on TRAF3 [HPRD, InnateDB, NetPath, PhosphoPoint; PMID 10635328]
TAX1BP1 (Tax1-binding protein 1) inhibits TRAF3 [SIGNOR; PMID 21885437]
TNIP1 (TNFAIP3-interacting protein 1) inhibits TRAF3 [SIGNOR; PMID 21885437]
UBA52+UBE2A complex activates TRAF3 [SIGNOR; PMID 34199813]
UBA52+UBE2B complex activates TRAF3 [SIGNOR; PMID 34199813]
UBA52+UBE2C complex activates TRAF3 [SIGNOR; PMID 34199813]
UBA52+UBE2D1 complex activates TRAF3 [SIGNOR; PMID 34199813]
UBA52+UBE2D2 complex activates TRAF3 [SIGNOR; PMID 34199813]
UBA52+UBE2D3 complex activates TRAF3 [SIGNOR; PMID 34199813]
UBA52+UBE2D4 complex activates TRAF3 [SIGNOR; PMID 34199813]
UBA52+UBE2E1 complex activates TRAF3 [SIGNOR; PMID 34199813]
UBA52+UBE2E2 complex activates TRAF3 [SIGNOR; PMID 34199813]
UBA52+UBE2E3 complex activates TRAF3 [SIGNOR; PMID 34199813]
UBA52+UBE2G1 complex activates TRAF3 [SIGNOR; PMID 34199813]
UBA52+UBE2G2 complex activates TRAF3 [SIGNOR; PMID 34199813]
UBA52+UBE2H complex activates TRAF3 [SIGNOR; PMID 34199813]
UBA52+UBE2I complex activates TRAF3 [SIGNOR; PMID 34199813]
UBA52+UBE2J1 complex activates TRAF3 [SIGNOR; PMID 34199813]
UBA52+UBE2J2 complex activates TRAF3 [SIGNOR; PMID 34199813]
UBA52+UBE2K complex activates TRAF3 [SIGNOR; PMID 34199813]
UBA52+UBE2L3 complex activates TRAF3 [SIGNOR; PMID 34199813]
UBA52+UBE2L5 complex activates TRAF3 [SIGNOR; PMID 34199813]
UBA52+UBE2L6 complex activates TRAF3 [SIGNOR; PMID 34199813]
UBA52+UBE2M complex activates TRAF3 [SIGNOR; PMID 34199813]
UBA52+UBE2N complex activates TRAF3 [SIGNOR; PMID 34199813]
UBA52+UBE2NL complex activates TRAF3 [SIGNOR; PMID 34199813]
UBA52+UBE2Q1 complex activates TRAF3 [SIGNOR; PMID 34199813]
UBA52+UBE2Q2 complex activates TRAF3 [SIGNOR; PMID 34199813]
UBA52+UBE2R2 complex activates TRAF3 [SIGNOR; PMID 34199813]
UBA52+UBE2S complex activates TRAF3 [SIGNOR; PMID 34199813]
UBA52+UBE2T complex activates TRAF3 [SIGNOR; PMID 34199813]
UBA52+UBE2U complex activates TRAF3 [SIGNOR; PMID 34199813]
UBA52+UBE2V1 complex activates TRAF3 [SIGNOR; PMID 34199813]
UBA52+UBE2V2 complex activates TRAF3 [SIGNOR; PMID 34199813]
UBA52+UBE2W complex activates TRAF3 [SIGNOR; PMID 34199813]
UBA52+UBE2Z complex activates TRAF3 [SIGNOR; PMID 34199813]
UBB+UBE2A complex activates TRAF3 [SIGNOR; PMID 34199813]
UBB+UBE2B complex activates TRAF3 [SIGNOR; PMID 34199813]
UBB+UBE2C complex activates TRAF3 [SIGNOR; PMID 34199813]
UBB+UBE2D1 complex activates TRAF3 [SIGNOR; PMID 34199813]
UBB+UBE2D2 complex activates TRAF3 [SIGNOR; PMID 34199813]
UBB+UBE2D3 complex activates TRAF3 [SIGNOR; PMID 34199813]
UBB+UBE2D4 complex activates TRAF3 [SIGNOR; PMID 34199813]
UBB+UBE2E1 complex activates TRAF3 [SIGNOR; PMID 34199813]
UBB+UBE2E2 complex activates TRAF3 [SIGNOR; PMID 34199813]
UBB+UBE2E3 complex activates TRAF3 [SIGNOR; PMID 34199813]
UBB+UBE2G1 complex activates TRAF3 [SIGNOR; PMID 34199813]
UBB+UBE2G2 complex activates TRAF3 [SIGNOR; PMID 34199813]
UBB+UBE2H complex activates TRAF3 [SIGNOR; PMID 34199813]
UBB+UBE2I complex activates TRAF3 [SIGNOR; PMID 34199813]
UBB+UBE2J1 complex activates TRAF3 [SIGNOR; PMID 34199813]
UBB+UBE2J2 complex activates TRAF3 [SIGNOR; PMID 34199813]
UBB+UBE2K complex activates TRAF3 [SIGNOR; PMID 34199813]
UBB+UBE2L3 complex activates TRAF3 [SIGNOR; PMID 34199813]
UBB+UBE2L5 complex activates TRAF3 [SIGNOR; PMID 34199813]
UBB+UBE2L6 complex activates TRAF3 [SIGNOR; PMID 34199813]
UBB+UBE2M complex activates TRAF3 [SIGNOR; PMID 34199813]
UBB+UBE2N complex activates TRAF3 [SIGNOR; PMID 34199813]
UBB+UBE2NL complex activates TRAF3 [SIGNOR; PMID 34199813]
UBB+UBE2Q1 complex activates TRAF3 [SIGNOR; PMID 34199813]
UBB+UBE2Q2 complex activates TRAF3 [SIGNOR; PMID 34199813]
UBB+UBE2R2 complex activates TRAF3 [SIGNOR; PMID 34199813]
UBB+UBE2S complex activates TRAF3 [SIGNOR; PMID 34199813]
UBB+UBE2T complex activates TRAF3 [SIGNOR; PMID 34199813]
UBB+UBE2U complex activates TRAF3 [SIGNOR; PMID 34199813]
UBB+UBE2V1 complex activates TRAF3 [SIGNOR; PMID 34199813]
UBB+UBE2V2 complex activates TRAF3 [SIGNOR; PMID 34199813]
UBB+UBE2W complex activates TRAF3 [SIGNOR; PMID 34199813]
UBB+UBE2Z complex activates TRAF3 [SIGNOR; PMID 34199813]
UBC+UBE2A complex activates TRAF3 [SIGNOR; PMID 34199813]
UBC+UBE2B complex activates TRAF3 [SIGNOR; PMID 34199813]
UBC+UBE2C complex activates TRAF3 [SIGNOR; PMID 34199813]
UBC+UBE2D1 complex activates TRAF3 [SIGNOR; PMID 34199813]
UBC+UBE2D2 complex activates TRAF3 [SIGNOR; PMID 34199813]
UBC+UBE2D3 complex activates TRAF3 [SIGNOR; PMID 34199813]
UBC+UBE2D4 complex activates TRAF3 [SIGNOR; PMID 34199813]
UBC+UBE2E1 complex activates TRAF3 [SIGNOR; PMID 34199813]
UBC+UBE2E2 complex activates TRAF3 [SIGNOR; PMID 34199813]
UBC+UBE2E3 complex activates TRAF3 [SIGNOR; PMID 34199813]
UBC+UBE2G1 complex activates TRAF3 [SIGNOR; PMID 34199813]
UBC+UBE2G2 complex activates TRAF3 [SIGNOR; PMID 34199813]
UBC+UBE2H complex activates TRAF3 [SIGNOR; PMID 34199813]
UBC+UBE2I complex activates TRAF3 [SIGNOR; PMID 34199813]
UBC+UBE2J1 complex activates TRAF3 [SIGNOR; PMID 34199813]
UBC+UBE2J2 complex activates TRAF3 [SIGNOR; PMID 34199813]
UBC+UBE2K complex activates TRAF3 [SIGNOR; PMID 34199813]
UBC+UBE2L3 complex activates TRAF3 [SIGNOR; PMID 34199813]
UBC+UBE2L5 complex activates TRAF3 [SIGNOR; PMID 34199813]
UBC+UBE2L6 complex activates TRAF3 [SIGNOR; PMID 34199813]
UBC+UBE2M complex activates TRAF3 [SIGNOR; PMID 34199813]
UBC+UBE2N complex activates TRAF3 [SIGNOR; PMID 34199813]
UBC+UBE2NL complex activates TRAF3 [SIGNOR; PMID 34199813]
UBC+UBE2Q1 complex activates TRAF3 [SIGNOR; PMID 34199813]
UBC+UBE2Q2 complex activates TRAF3 [SIGNOR; PMID 34199813]
UBC+UBE2R2 complex activates TRAF3 [SIGNOR; PMID 34199813]
UBC+UBE2S complex activates TRAF3 [SIGNOR; PMID 34199813]
UBC+UBE2T complex activates TRAF3 [SIGNOR; PMID 34199813]
UBC+UBE2U complex activates TRAF3 [SIGNOR; PMID 34199813]
UBC+UBE2V1 complex activates TRAF3 [SIGNOR; PMID 34199813]
UBC+UBE2V2 complex activates TRAF3 [SIGNOR; PMID 34199813]
UBC+UBE2W complex activates TRAF3 [SIGNOR; PMID 34199813]
UBC+UBE2Z complex activates TRAF3 [SIGNOR; PMID 34199813]
Signalling regulators without a cited paper, each activates TRAF3: CCK, PPIP5K1 [KEGG]; NFKB1, RELA [Wang]
FOXP3 (Forkhead box protein P3) regulates transcription of TRAF3 [HTRIdb; PMID 20554955]
TAL1 (T-cell acute lymphocytic leukemia protein 1) induces transcription of TRAF3 [HTRI, HTRIdb, DoRothEA confidence D; PMID 20028976]
Transcription factors without a cited paper, each regulates transcription of TRAF3: RELA [HOCOMOCO, JASPAR, KEGG, ReMap, DoRothEA confidence B]
hsa-miR-1307-5p targets the mRNA of TRAF3 [miRTarBase; PMID 33061854]
hsa-miR-214 targets the mRNA of TRAF3 [miRTarBase; PMID 32670749]
hsa-miR-32-5p targets the mRNA of TRAF3 [miRTarBase; PMID 22709905]
hsa-miR-95-3p targets the mRNA of TRAF3 [miRTarBase; PMID 36727735]
Phosphorylation at Ser9 by DYRK1A [PhosphoSite]
Phosphorylation at Thr29 by DYRK1A [PhosphoSite]
Phosphorylation at Ser75 by DYRK1A [PhosphoSite]
Dephosphorylation at Tyr116 by PTPN6 [SIGNOR; PMID 32779804]
Phosphorylation at Tyr116 by CSNK1E [PhosphoSite, SIGNOR; PMID 32779804]
Phosphorylation at Ser349 by CSNK1E [PhosphoSite, SIGNOR; PMID 26928339]
Dephosphorylation at Tyr446 by PTPN6 [SIGNOR; PMID 32779804]
Phosphorylation at Tyr446 by CSNK1E [PhosphoSite, SIGNOR; PMID 32779804]
Binding partners, no direction known: ALPL [CancerCellMap, HPRD, InnateDB, NetPath; PMID 15208311]; BIRC2 [HINT, InnateDB, KEGG, Wang; PMID 20097753, 23524849, 30561431]; BIRC3 [BioGRID, HINT, InnateDB, Wang; PMID 23612708, 20097753, 23524849]; CASP3 [BioGRID, HINT, HPRD; PMID 11261798, 11098060]; CD27 [HPRD, MPPI; PMID 9582383, 9794406]; DYRK1A [HINT, InnateDB; PMID 34591642, 36950384, 22792062]; EDA2R [HINT, HPRD, IntAct, SPIKE; PMID 15280356, 33961781, 12270937, 17145710]; EDAR [HPRD, SPIKE; PMID 11035039, 17145710]; ETV6 [HINT, InnateDB; PMID 33961781, 34591642, 22792062]; LTBR [BioGRID, DIP, ELM, HINT, HPRD, InnateDB, IntAct, LMPID, Lit-BM-17; PMID 9122217, 14517219, 10753918, 12571250, 15743811, 20732415, 33961781, 7859281, 9162022, 9388227, 20348096, 26186194]; NUP62 [HINT, HPRD, Lit-BM-17; PMID 10781837, 33961781]; SNAP29 [HINT, HuRI, InnateDB, IntAct; PMID 33961781, 22792062, 32296183]; TANK [CancerCellMap, Cui2007, ELM, HINT, HPRD, InnateDB, IntAct, KEGG, Lit-BM-17, NetPath, SPIKE, Wang; PMID 14743216, 12005438, 28155233, 14517219, 17823124, 21903422, 30561431, 33961781, 34084167, 8710854, 22079989, 17145710]; TFG [BioGRID, InnateDB; PMID 35091545, 22792062]; TNFRSF11A [HINT, HPRD, NetPath; PMID 10025951, 9852070, 9774460, 10635328]; TNFRSF12A [HPRD, NetPath; PMID 11728344, 12767899]; TNFRSF14 [HPRD, SPIKE; PMID 9162022, 17145710]; TNFRSF18 [HPRD, InnateDB, Lit-BM-17; PMID 10037686, 15944293]; TNFRSF4 [HINT, HPMR, HPRD, InnateDB; PMID 15941918, 9488716, 9418902]; TNFRSF8 [HINT, HPRD, InnateDB, LMPID, Lit-BM-17; PMID 33961781, 8662842, 9168896, 8943059]; TNFRSF9 [HINT, HPRD, InnateDB; PMID 15941918, 9464265]; TRADD [HINT, HPRD, InnateDB, KEGG, SPIKE, Wang; PMID 18439848, 30561431, 8565075]; TRAF1 [InnateDB, NetPath; PMID 9718306, 10635328]; TRAF2 [Cui2007, HINT, InnateDB, KEGG, Lit-BM-17, SPIKE, Wang; PMID 15383523, 30561431, 9718306, 21903422, 12005438]; TRAF3 [HINT, HPRD, HuRI, InnateDB, Lit-BM-17, NetPath; PMID 10781837, 14517219, 15383523, 38005906, 7533327, 9388227, 9718306, 9122217, 19854139, 10635328, 15084608, 15208311]; TRAF3IP1 [HPRD, IntAct, Lit-BM-17, SPIKE; PMID 10791955, 22079989]; TRAF3IP2 [HPRD, InnateDB; PMID 12089335, 15485634]; TRAF3IP3 [HINT, HPRD; PMID 14572659, 32366851]; TRAF5 [HINT, HPRD, HuRI, InnateDB, IntAct, Lit-BM-17; PMID 15383523, 20161788, 9718306, 21903422, 25241761, 32296183]; TRAF6 [Cui2007, InnateDB, NetPath, Wang; PMID 9718306, 10635328]
Binding partners, no direction known: TRIM37 [HPRD, SPIKE; PMID 11279055, 16713569]; UBE2I [HINT, Lit-BM-17; PMID 24260396]; USO1 [HINT, InnateDB; PMID 21903422, 22792062]; USP7 [HPRD, SPIKE; PMID 11279055, 16713569]

Intercellular roles and location: cell surface, extracellular, intracellular, plasma membrane transmembrane
SIGNOR pathways: COVID-19 Causal Network; Inflammosome Activation; Innate Immune Response; NF-KB Non Canonical; SARS-CoV INFLAMMATORY RESPONSE
NetPath pathways: Receptor activator of nuclear factor kappa-B ligand (RANKL); TNF-related weak inducer of apoptosis (TWEAK); Tumor necrosis factor (TNF) alpha